nitrate reduction VI (assimilatory) (MetaCyc pathway; reactions matched in BKMS-react)

- ferredoxin-nitrite reductase (EC 1.7.7.1) [Arabidopsis thaliana NIR1]; assimilatory sulfite reductase (ferredoxin) (EC 1.8.7.1) [Arabidopsis thaliana SIR]; no enzyme assigned: NH3 + 2 H2O + 3 oxidized ferredoxin = nitrite + 3 reduced ferredoxin + 7 H+
   note: natural substrates
   ids: KEGG R00790; MetaCyc FERREDOXIN--NITRITE-REDUCTASE-RXN; SABIO-RK 1137; BRENDA BR36987
- ferredoxin-nitrate reductase (EC 1.7.7.2): nitrite + H2O + oxidized ferredoxin = nitrate + reduced ferredoxin + 2 H+
   note: natural substrates, generic, protein
   ids: KEGG R00791; MetaCyc 1.7.7.2-RXN; BRENDA BR40549
Gene names in square brackets are Swiss-Prot proteins with that EC number.